# DABCO-C16
Type: synthetic organic

Targets:
- Kv2.1 [Kcnb1] (channel blocker; pIC50 5.7; rat; PMID 16317109)
- Kv3.4 [Kcnc4] (channel blocker; pIC50 6.2; rat; PMID 16317109)